2,3,5,6-tetrafluoro-4-methylbenzyl (Z)-(1RS)-cis-3-(2-chloro-3,3,3-trifluoroprop-1-enyl)-2,2-dimethylcyclopropanecarboxylate
Mus musculus, Comparative Toxicogenomics Database, MeSH C489827

Interactions in context:
- 2,3,5,6-tetrafluoro-4-methylbenzyl (Z)-(1RS)-cis-3-(2-chloro-3,3,3-trifluoroprop-1-enyl)-2,2-dimethylcyclopropanecarboxylate binds to and results in increased activity of NR1I2 protein (PMID 21115097)
